Pathway: L-serine biosynthesis
Organism: Streptococcus mutans serotype c (strain ATCC 700610 / UA159)

Class: Amino-acid biosynthesis

Sub-pathway: L-serine from 3-phospho-D-glycerate
Step 2 of 3: Phosphoserine aminotransferase, gene serC (SMU_1656), UniProt Q8DSV3, EC 2.6.1.52
  O-phospho-L-serine + 2-oxoglutarate = 3-phosphooxypyruvate + L-glutamate [RHEA:14329]
  4-(phosphooxy)-L-threonine + 2-oxoglutarate = (R)-3-hydroxy-2-oxo-4-phosphooxybutanoate + L-glutamate [RHEA:16573]
  Cofactors: pyridoxal 5'-phosphate
  Location: Cytoplasm
  Evidence for the pathway: by sequence model
